Type: protein
Organism: Homo sapiens

Targets:
1. [this protein] destabilizes MCM7 by polyubiquitination. PMID 9852095
2. [this protein] destabilizes PSMD4 by polyubiquitination at Lys365, Lys126, Lys74, Lys262, Lys122, Lys135. PMID 19240029
3. [this protein] destabilizes RAD23A by polyubiquitination. PMID 10373495
4. [this protein] destabilizes RAD23B by polyubiquitination. PMID 10373495
5. [this protein] destabilizes SCRIB by polyubiquitination. PMID 11027293
6. [this protein] destabilizes SIPA1L1 by polyubiquitination. PMID 12036950
7. [this protein] destabilizes TP53 by polyubiquitination. PMID 9497376
8. [this protein] up-regulates the activity of KCNN2 by ubiquitination. PMID 26166566
9. [this protein] down-regulates the activity of 26S Proteasome (complex) by ubiquitination. PMID 28559284
10. [this protein] destabilizes ALDH1A2 by ubiquitination. PMID 29076503
11. [this protein] destabilizes DLG4 by ubiquitination. PMID 17121805
12. [this protein] down-regulates the quantity of EEF1E1 by ubiquitination. PMID 30020076
13. [this protein] destabilizes LAMTOR1 by ubiquitination. PMID 30020076
14. [this protein] destabilizes NELFCD by ubiquitination. PMID 17131388
15. [this protein] destabilizes NOL3 by ubiquitination. PMID 20211139
16. [this protein] destabilizes PSMB1 by ubiquitination. PMID 28559284
17. [this protein] destabilizes PSMC2 by ubiquitination. PMID 28559284
18. [this protein] destabilizes PSMD2 by ubiquitination. PMID 28559284
19. [this protein] destabilizes PSMD7 by ubiquitination. PMID 28559284
20. [this protein] destabilizes SOX9 by ubiquitination. PMID 24155239
21. [this protein] down-regulates the quantity of TP53 by ubiquitination. PMID 18193166
22. [this protein] destabilizes TSC2 by ubiquitination. PMID 18298802
23. [this protein] destabilizes [this protein] by ubiquitination. PMID 10864652

Regulator: UBE3A
Identifier: Q05086
Protein name: Ubiquitin-protein ligase E3A